butyrylcholine
Cavia porcellus, Comparative Toxicogenomics Database, MeSH C017100

Interactions in context:
- BCHE protein results in increased hydrolysis of butyrylcholine (PMID 4631366)
